# USP36
Type: protein
Organism: Homo sapiens
Identifier: Q9P275
Protein name: Ubiquitin carboxyl-terminal hydrolase 36

Targets:
- USP36 stabilizes DHX33 by deubiquitination. PMID 29273634
- USP36 stabilizes EZH2 by deubiquitination at Lys222. PMID 31434700
- USP36 stabilizes FBL by deubiquitination. PMID 19208757
- USP36 stabilizes NPM1 by deubiquitination. PMID 19208757
- USP36 stabilizes RNA Polymerase I (complex) by deubiquitination. PMID 22902402
- USP36 stabilizes SOD2 by deubiquitination. PMID 21268071